MNXR204878: reaction in the MetaNetX namespace

Reaction: 1-tetradecanoyl-sn-glycerol 3-phosphate + acyl carrier protein = Myristoyl-ACP (n-C14:0ACP) + sn-glycerol 3-phosphate
Not balanced or not checked.
Compounds:
- 1-tetradecanoyl-sn-glycerol 3-phosphate (MNXM1371573; chebi:72683), C17H33O7P, charge -2, SMILES CCCCCCCCCCCCCC(=O)OC[C@@H](O)COP(=O)([O-])[O-]
- acyl carrier protein (MNXM1563620; vmhM:ACP), H4S*, charge 0, SMILES [H]S[*]([H])([H])[H]
- Myristoyl-ACP (n-C14:0ACP) (MNXM1564030; vmhM:myrsACP), C14H27OS*, charge 0, SMILES [*]SC(=O)CCCCCCCCCCCCC
- sn-glycerol 3-phosphate (MNXM66; chebi:57597), C3H7O6P, charge -2, SMILES O=P([O-])([O-])OC[C@H](O)CO

The same reaction in each source database:
- VMH G3PAT140: Myristoyl-ACP (n-C14:0ACP) + Glycerol 3-phosphate => acyl carrier protein + 1-tetradecanoyl-sn-glycerol 3-phosphate
